Regulator: CEBPB
Type: protein
Organism: Homo sapiens
Identifier: P17676
Protein name: CCAAT/enhancer-binding protein beta

Targets:
1. CEBPB up-regulates Adipogenesis (phenotype) (indirect). PMID 11884404, PMID 25451943
2. CEBPB up-regulates Differentiation (phenotype) (indirect). PMID 16319681
3. CEBPB up-regulates the activity of Neurodegeneration (phenotype) (indirect). PMID 32795415
4. CEBPB up-regulates the activity of CREB1 by binding. PMID 12773552
5. CEBPB increases the expression of ABCB1 by transcriptional regulation (indirect). PMID 15044620
6. CEBPB increases the expression of ADM by transcriptional regulation. PMID 9480831
7. CEBPB increases the expression of C3 by transcriptional regulation. PMID 25617152
8. CEBPB increases the expression of CSRP1 by transcriptional regulation. PMID 14522018
9. CEBPB increases the expression of GDF15 by transcriptional regulation. PMID 24086573
10. CEBPB increases the expression of GOT1 by transcriptional regulation. PMID 8454627
11. CEBPB increases the expression of HSD11B1 by transcriptional regulation. PMID 19088256
12. CEBPB increases the expression of IL10 by transcriptional regulation (indirect). PMID 12493739
13. CEBPB increases the expression of KLF5 by transcriptional regulation (indirect). PMID 16054042
14. CEBPB increases the expression of PCK2 by transcriptional regulation (indirect). PMID 8093246
15. CEBPB up-regulates the quantity of PPARG by transcriptional regulation. PMID 16431920, PMID 7557387
16. CEBPB increases the expression of S100A9 by transcriptional regulation. PMID 9706399
17. CEBPB increases the expression of SFTPD by transcriptional regulation. PMID 11912209
18. CEBPB increases the expression of SLC19A1 by transcriptional regulation. PMID 15652157
19. CEBPB increases the expression of SLC5A8 by transcriptional regulation. PMID 20082847
20. CEBPB up-regulates the quantity of SREBF1 by transcriptional regulation. PMID 22355693
21. CEBPB increases the expression of STAR by transcriptional regulation. PMID 18583320
22. CEBPB increases the expression of TNFAIP6 by transcriptional regulation. PMID 7876106
23. CEBPB represses the expression of GFER by transcriptional regulation (indirect). PMID 20690902